Relations of Homo sapiens SLC35G3 in Comparative Toxicogenomics Database, through Pathway Commons

SLC35G3 is affected by Resveratrol [PMID 23557933]; sunitinib [PMID 31533062]; triclosan [PMID 30510588].